MNXR158813: (R)-Lactate:Ferricytochrome-C 2-Oxidoreductase

Reaction: 2 Ferrocytochrome C [side 1] + 2 H(+) [side 1] + pyruvate [side 2] = (R)-lactate [side 2] + 2 Ferricytochrome c [side 1]
Mass and charge balanced. Transport between compartments.

The same reaction in each source database:
- BiGG HMR_3859 ((R)-Lactate:Ferricytochrome-C 2-Oxidoreductase): 2 H+ [cytosol] + Pyruvate [cytosol] + 2 Ferrocytochrome C [mitochondrion] = D-Lactate [cytosol] + 2 Ferricytochrome c [mitochondrion]
